Possible Homo sapiens genes, matched automatically to the figure's text: NES, RAN, NTS, MB

Caption: Mechanisms for import and export of proteins to and from the nucleus. The major identified cytonuclear traffic pathways have been characterized in non-neuronal cells and their specifics in MSNs are not known. Transport is mediated by karyopherins which are also known as importins (Imp) and exportins, depending on their function. Proteins are imported by binding to Impα through a basic nuclear localization sequence (NLS). Some others bind directly to Impβ. For example, proteins with nuclear translocation sequence (NTS Ser/Thr-Pro-Ser/Thr), which is activated by phosphorylation, bind to Imp7 (Chuderland et al., ). The complex moves through the nuclear pore complex (NPC) to the nucleoplasm where its dissociation is induced by RanGTP. The best-characterized nuclear export pathway is mediated by the exportin CRM1. Proteins containing a hydrophobic nuclear export sequence (NES) bind to CRM1 in the presence of RanGTP. Following translocation the complex is dissociated through hydrolysis of GTP by Ran GTPase-activating proteins (Ran GAPs) enriched on the cytoplasmic side of the NPC. Leptomycin B (LMB) prevents binding of NES to CRM1. CRM1-independent export pathways are poorly characterized. RanGDP is imported from the cytoplasm to the nucleus where GDP is replaced by GTP by specific guanine nucleotide exchange factors (GEFs, not shown). Following carrier-cargo dissociation, the empty importins or exportins return to their compartment of origin through specific pathways that are not indicated on the scheme. References can be found in the text and in (Pemberton and Paschal, ; Poon and Jans, ; Nardozzi et al., ).
Paper: Signaling from the Cytoplasm to the Nucleus in Striatal Medium-Sized Spiny Neurons. Miriam Matamales, et al. Front Neuroanat. 2011;5:37. PMC3133824, Figure 2
Pathway figure: Mechanisms for import and export of proteins to and from the nucleus
